Hsd17b12 (MGI:MGI:1926967)
Organism: Mus musculus
Type: Gene Ontology causal activity model

Annotated activities:
- Hsd17b12 has collagen binding [PMID 18757743]
- Hsd17b12 has fibronectin binding [PMID 18757743]
- Hsd17b12 has heparin binding [PMID 18757743]
- Hsd17b12 acts causally upstream of or within extracellular matrix organization [PMID 18757743]
- Hsd17b12 acts causally upstream of or within positive regulation of cell-substrate adhesion [PMID 18757743]
Other statements:
- Hsd17b12 (located in extracellular matrix) [PMID 18757743]